A KEGG ortholog group

Pathways
Vascular smooth muscle contraction (map04270)

Functional classification
KEGG Orthology (KO) > Brite Hierarchies > Protein families: metabolism > Protein phosphatases and associated proteins
Protein phosphatases and associated proteins > Protein serine/threonine phosphatases > Phosphoprotein phosphatases (PPPs) > Protein phosphatase-1 > PP1-interacting proteins (PIPs)

The ortholog described above: protein phosphatase 1 regulatory subunit 14A
KEGG ortholog K12328
Symbol: PPP1R14A, CPI17

Genes in model organisms
Homo sapiens (human): PPP1R14A
Mus musculus (house mouse): Ppp1r14a
Rattus norvegicus (rat): Ppp1r14a
Danio rerio (zebrafish): ppp1r14ab, ppp1r14aa

Cross-references
GO: 0004864

References
Eto M et al. Molecular cloning of a novel phosphorylation-dependent inhibitory protein of protein phosphatase-1 (CPI17) in smooth muscle: its specific localization in smooth muscle. FEBS Lett 410:356-60 (1997) PMID:9237662
Yamawaki K et al. Identification of human CPI-17, an inhibitory phosphoprotein for myosin phosphatase. Biochem Biophys Res Commun 285:1040-5 (2001) doi:10.1006/bbrc.2001.5290
